Transcription factor: PAX2 (paired box 2)
Species: Homo sapiens
Database: OmniPath curated transcription factor targets

Targets, with the resources that list them (6):
- ADAM10 (ADAM metallopeptidase domain 10): CollecTRI, DoRothEA, ExTRI, NTNU.Curated, TRRUST; PMID 21876729, 21880579
- ERBB2 (erb-b2 receptor tyrosine kinase 2): CollecTRI, DoRothEA, ExTRI, NTNU.Curated, TRRUST; PMID 10991938, 19005469
- L1CAM (L1 cell adhesion molecule): CollecTRI, DoRothEA, ExTRI, NTNU.Curated, TRRUST; PMID 21880579
- NCAM1 (neural cell adhesion molecule 1): CollecTRI, DoRothEA, GEREDB, TRRUST; PMID 16406048, 19485921
- TP53 (tumor protein p53): CollecTRI, DoRothEA, GEREDB, JASPAR, RegNetwork, TRED, TRRUST; PMID 16320598, 8521821
- WT1 (WT1 transcription factor): CollecTRI, DoRothEA, DoRothEA-A, ExTRI, GEREDB, NTNU.Curated, RegNetwork, SIGNOR, TRED, TRRUST; PMID 16631587, 19342968, 8760285, 9178767, 9916932
